Triggers for postnatal metabolic shift
Transition from fetal to postnatal state in the heart: Crosstalk between metabolism and regeneration. Tai Sada, et al. Dev Growth Differ. 2024 Oct 27;66(9). PMC11659109, F3

Triggers for postnatal metabolic shift. During fetal development, glucose metabolism is dominant in the myocardium under hypoxic conditions, maintaining proliferative capacity. This hypoxic metabolism is regulated by genes such as Hif1a and UCP2. Postnatally, changes induced by extracardiac factors such as GLA in breast milk, thyroid hormones, and sympathetic innervation induce reactive oxygen species (ROS) generation through mitochondrial fatty acid oxidation (see Figure 2) and epigenetic alterations via a histone modification enzyme Kdm2. Postnatal metabolic transitions contribute to the loss of cardiac regeneration capacity through these mechanisms, and possibly other unknown pathways. Images are created using BioRender.com

Text mining of the figure suggests these Homo sapiens genes: HIF1A, UCP2, GLA
